Organism: Corynebacterium ammoniagenes (Brevibacterium ammoniagenes)

Sub-pathway: 5-phospho-alpha-D-ribose 1-diphosphate from D-ribose 5-phosphate (route I)
Step 1 of 1: Ribose-phosphate pyrophosphokinase, gene prs, UniProt O33924, EC 2.7.6.1
  D-ribose 5-phosphate + ATP = 5-phospho-alpha-D-ribose 1-diphosphate + AMP + H(+) [RHEA:15609]
  Cofactors: Mg(2+)
  Location: Cytoplasm
  Evidence for the pathway: by sequence model

Pathway: 5-phospho-alpha-D-ribose 1-diphosphate biosynthesis (metabolic intermediate biosynthesis) in Corynebacterium ammoniagenes (Brevibacterium ammoniagenes).
